# ADP-ribosylation factor-like protein 4
KEGG ortholog K07945
Symbol: ARL4

[Functional classification]
* KEGG Orthology (KO) > Brite Hierarchies > Protein families: signaling and cellular processes > GTP-binding proteins
* GTP-binding proteins > Small (monomeric) G-proteins > Arf/Sar Family > Arl4/Arl7

[Genes in model organisms]
* Homo sapiens (human): ARL4C, ARL4A, ARL4D
* Mus musculus (house mouse): Arl4a, Arl4c, Arl4d
* Drosophila melanogaster (fruit fly): Arl4
* Rattus norvegicus (rat): Arl4c, Arl4a, Arl4d
* Danio rerio (zebrafish): arl4d, arl4ab, arl4aa, arl4cb, arl4ca

[References]
* Hofmann I et al. The Arl4 family of small G proteins can recruit the cytohesin Arf6 exchange factors to the plasma membrane. Curr Biol 17:711-6 (2007) doi:10.1016/j.cub.2007.03.007
